Organism: Homo sapiens

Steps in order:

Step 1. AMP + H2O → adenosine + phosphate
Inputs: H2O + AMP
Outputs: phosphate + adenosine
Takes place in: cytosol
Catalyst: cN-I (NT5C1A) | cN-I with cofactor Mg2+; activated by ADP; activated by GTP | 5'-NT (NT5E) | cN-III (NT5C3A) | Pan2 protein | Cytosolic purine 5'-nucleotidase (NT5C2) (EC 3.1.3.5)
This enzyme can use a variety of nucleotides and deoxynucleotides as substrate, although it prefers AMP and pyrimidine deoxyribonucleotides ( (PMID 11133996) and reviewed in (PMID 15963349)). The Km for AMP shown here is for the purified, recombinant enzyme from human heart (PMID 11133996).
Where:
  cN-I = complex of 4 cN-I (NT5C1A)
PMID: 8967393, 11133996
Next: step 2

Step 2. adenosine + H2O → ammonia + inosine
Inputs: H2O + adenosine
Outputs: ammonia + inosine
Takes place in: cytosol
Catalyst: tRNA-specific adenosine deaminase-like protein 3 (ADAT3) | Adenosine deaminase (ADA); inhibited by 2'-deoxycoformycin; inhibited by EHNA (EC 3.5.4.4)
The reaction catalyzed by the human enzyme is considered to be physiologically irreversible in the left to right direction (in (PMID 12381379) and in (PMID 6947796)). This has also been stated for the purified bovine (PMID 10704207) and recombinant murine (PMID 9622483) enzymes.
Where:
  EHNA = 3,4,5-triethoxy-N-(1H-1,2,4-triazol-5-yl)benzamide
PMID: 6947796, 12381379
Next: step 3

Step 3. inosine + phosphate ↔ alpha-D-ribose-1-phosphate + hypoxanthine
Inputs: inosine + phosphate
Outputs: hypoxanthine + alpha-D-ribose-1-phosphate
Reversible.
Takes place in: cytosol
Catalyst: PNP (EC 2.4.2.1)
This enzyme catalyzes cleavage of the glycosidic bond of purine ribonucleosides (and also of purine deoxyribonucleosides) in the presence of phosphate which acts as a second substrate, producing the purine base and alpha-D-ribose-1-phosphate. This phosphorolysis is reversible with the natural substrates of the enzyme (reviewed in (PMID 11337031)). Unlike the prokaryotic enzyme, adenosine is not a natural substrate for mammalian purine nucleoside phosphorylase (in (PMID 12180982)). xanthosine has been shown to be a substrate for phosphorolysis by mammalian purine nucleoside phosphorylase, but it had a higher Km than guanosine at the pHs tested (PMID 12180982) and reviewed in (PMID 15218545).
Where:
  PNP = complex of 2 purine nucleoside phosphorylase subunit (PNP)
PMID: 114517
Next: step 4

Step 4. hypoxanthine + NAD+ + H2O → xanthine + NADH + H+
Inputs: hypoxanthine + H2O + NAD+
Outputs: xanthine + NADH + H+
Takes place in: cytosol
Catalyst: XD (EC 1.17.1.4)
Where:
  XD = complex of 2 XD (XDH)
PMID: 2610112
Next: step 11

Step 5. IMP + NAD+ + H2O → XMP + NADH + H+
Inputs: IMP + H2O + NAD+
Outputs: XMP + NADH + H+
Takes place in: cytosol
Catalyst: IMPD 1; inhibited by mizoribine 5'-monophosphate | inosine 5' monophosphate dehydrogenase 2 | IMPD 2 (EC 1.1.1.205)
Where:
  XMP = 5'-xanthylic acid
  IMPD 1 = complex of 4 IMPD 1 (IMPDH1)
  IMPD 2 = complex of 4 IMPD 2 (IMPDH2)
PMID: 7763314, 2902093
Next: step 6

Step 6. XMP + H2O → xanthosine + phosphate
Inputs: XMP + H2O
Outputs: xanthosine + phosphate
Takes place in: cytosol
Catalyst: Pan2 protein | Cytosolic 5'-nucleotidase III-like protein (NT5C3B) | cN-II | Cytosolic purine 5'-nucleotidase (NT5C2) | 5'-NT (NT5E) (EC 3.1.3.5)
This enzyme was shown to use xanthosine-5-phosphate as a substrate, although at only 23% of the activity with IMP as substrate (PMID 2848805).
Where:
  cN-II = complex of 4 Cytosolic purine 5'-nucleotidase (NT5C2)
PMID: 2848805
Next: step 7

Step 7. xanthosine + phosphate → alpha-D-ribose-1-phosphate + xanthine
Inputs: xanthosine + phosphate
Outputs: xanthine + alpha-D-ribose-1-phosphate
Reversible.
Takes place in: cytosol
Catalyst: PNP (EC 2.4.2.1)
At pH 5.7 the Km for xanthosine was 508 μM and at pH 6.5 the Km for xanthosine was 1600 μM. These values are significantly higher than the Km for guanosine of 91 μM at pH 5.7 and the Km for guanosine of 14 μM at pH 6.5 (PMID 12180982).
PMID: 12180982
Next: step 11

Step 8. GMP + H2O → guanosine + phosphate
Inputs: H2O + GMP
Outputs: guanosine + phosphate
Takes place in: cytosol
Catalyst: cN-II (EC 3.1.3.5)
PMID: 10766785
Next: step 9

Step 9. guanosine + phosphate ↔ alpha-D-ribose-1-phosphate + guanine
Inputs: guanosine + phosphate
Outputs: guanine + alpha-D-ribose-1-phosphate
Reversible.
Takes place in: cytosol
Catalyst: PNP (EC 2.4.2.1)
This enzyme catalyzes cleavage of the glycosidic bond of purine ribonucleosides (and also of purine deoxyribonucleosides) in the presence of phosphate which acts as a second substrate, producing the purine base and alpha-D-ribose-1-phosphate. This phosphorolysis is reversible with the natural substrates of the enzyme (reviewed in (PMID 11337031)). Unlike the prokaryotic enzyme, adenosine is not a natural substrate for mammalian purine nucleoside phosphorylase (in (PMID 12180982)). xanthosine has been shown to be a substrate for phosphorolysis by mammalian purine nucleoside phosphorylase, but it had a higher Km than guanosine at the pHs tested (PMID 12180982) and reviewed in (PMID 15218545).
PMID: 114517
Next: step 10

Step 10. guanine + H2O → ammonia + xanthine
Inputs: guanine + H2O
Outputs: ammonia + xanthine
Takes place in: cytosol
Catalyst: GAH (GDA) [intracellular] | GAH with cofactor Zn2+; inhibited by p-hydroxymercuribenzoate; inhibited by 5-amino-4-imidazolecarboxyamide; activated by Mn2+ (EC 3.5.4.3)
In mammals this enzyme reaction of purine catabolism is considered to be physiologically irreversible in the left to right direction. The production of xanthine and ammonia prevent reutilization of the guanine base (in (PMID 10075721)). The apparent Km for guanine was determined at pH 6.0. iodoacetate was a weaker inhibitor of the enzyme than phmb (PMID 3966794). The pH optimum of the recombinant enzyme was 7.0 and the Km for guanine was 9.5 μM (PMID 10075721).
Where:
  GAH = complex of 2 GAH (GDA)
  p-hydroxymercuribenzoate = p-hydroxymercuribenzoic acid
  5-amino-4-imidazolecarboxyamide = 5-aminoimidazole-4-carboxamide
PMID: 3966794, 10075721, 2372926
Next: step 11

Step 11. xanthine + NAD+ + H2O → urate + NADH + H+
Inputs: xanthine + H2O + NAD+
Outputs: NADH + H+ + urate
Takes place in: cytosol
Catalyst: XD (EC 1.17.1.4)
Where:
  urate = 7,9-dihydro-1H-purine-2,6,8(3H)-trione
PMID: 6094556

Members (13): ADA, ADAT3, GDA, IMPDH1, IMPDH2, NT5C1A, NT5C2, NT5C3A, NT5C3B, NT5E, PNP, XDH, inosine 5' monophosphate dehydrogenase 2

Pathway: purine nucleotides degradation II (aerobic)
HumanCyc (Pathway Commons 12) PWY-6353